OXCT1
Organism: Homo sapiens
Identifier: P55809
Protein name: Succinyl-CoA:3-ketoacid coenzyme A transferase 1, mitochondrial

Regulation collected from pathway and interaction resources:
- AR (Androgen receptor) regulates transcription of OXCT1 [HTRIdb; PMID 20610535]
- FOXP3 (Forkhead box protein P3) regulates transcription of OXCT1 [HTRIdb; PMID 20554955]

Intercellular roles and location: intracellular